MNXR159260: 2-lysophosphatidylcholine O-acyl transferase (16:1(9Z)/22:6(4Z,7Z,10Z,13Z,16Z,19Z))

Reaction: 1-16:1(9Z)-2-lysophosphatidylcholine (MNXM1091650) + (4Z,7Z,10Z,13Z,16Z,19Z)-docosahexaenoyl-CoA (MNXM1104405) = Phosphatidylcholine(16:1(9Z)/22:6(4Z,7Z,10Z,13Z,16Z,19Z)) (MNXM1093746) + CoA (MNXM727276)
Not balanced or not checked.
Compounds:
- 1-16:1(9Z)-2-lysophosphatidylcholine (MNXM1091650; biggM:1agpc161)
- (4Z,7Z,10Z,13Z,16Z,19Z)-docosahexaenoyl-CoA (MNXM1104405; chebi:74298), C43H62N7O17P3S, charge -4, SMILES CC/C=C\C/C=C\C/C=C\C/C=C\C/C=C\C/C=C\CCC(=O)SCCNC(=O)CCNC(=O)[C@H](O)C(C)(C)COP(=O)([O-])OP(=O)([O-])OC[C@H]1O[C@@H](N2C=NC3=C2N=CN=C3N)[C@H](O)[C@@H]1OP(=O)([O-])[O-]
- Phosphatidylcholine(16:1(9Z)/22:6(4Z,7Z,10Z,13Z,16Z,19Z)) (MNXM1093746; biggM:pc1619Z226n3)
- CoA (MNXM727276; chebi:57287), C21H32N7O16P3S, charge -4, SMILES CC(C)(COP(=O)([O-])OP(=O)([O-])OC[C@H]1O[C@@H](N2C=NC3=C2N=CN=C3N)[C@H](O)[C@@H]1OP(=O)([O-])[O-])[C@@H](O)C(=O)NCCC(=O)NCCS

The same reaction in each source database:
- BiGG LPCAT_HDE_DHA_sn2_c (2-lysophosphatidylcholine O-acyl transferase (16:1(9Z)/22:6(4Z,7Z,10Z,13Z,16Z,19Z))): Coenzyme A + Phosphatidylcholine(16:1(9Z)/22:6(4Z,7Z,10Z,13Z,16Z,19Z)) = Cervonyl coenzyme A + 1-16:1(9Z)-2-lysophosphatidylcholine
